DDB_G0281809
Dictyostelium discoideum, Gene Ontology annotations (dictyBase)

Regulator gene: RapGAP/RanGAP domain-containing protein

Regulated targets (3):
- rasB (P32252), Ras GTPase: target of GTPase activator activity, direct assay, PMID 38888895
- rasD (P03967), Ras GTPase: target of GTPase activator activity, direct assay, PMID 38888895
- rasG (P15064), Ras GTPase: target of GTPase activator activity, direct assay, PMID 38888895
